Nlrp12 (MGI:MGI:2676630)
Organism: Mus musculus
Type: Gene Ontology causal activity model

Annotated activities:
- Nlrp12 acts causally upstream of or within cellular response to cytokine stimulus (occurs in neutrophil) [mutant phenotype: PMID 20861349]
- Nlrp12 acts causally upstream of or within cellular response to cytokine stimulus (occurs in dendritic cell) [mutant phenotype: PMID 20861349]
- Nlrp12 acts causally upstream of or within positive regulation of MHC class I biosynthetic process [sequence orthology: GO_REF:0000008]
- Nlrp12 acts causally upstream of or within negative regulation of ERK1 and ERK2 cascade [mutant phenotype: PMID 22503542]
- Nlrp12 acts causally upstream of or within dendritic cell migration (occurs in lymph node; results in movement of dendritic cell) [mutant phenotype: PMID 20861349]
- Nlrp12 acts causally upstream of or within regulation of canonical NF-kappaB signal transduction [sequence orthology: GO_REF:0000008]
- Nlrp12 acts causally upstream of or within obsolete regulation of cysteine-type endopeptidase activity [sequence orthology: GO_REF:0000008]
- Nlrp12 has protein binding; input Traf3 [physical interaction: PMID 22503542]
- Nlrp12 has protein-macromolecule adaptor activity; input Map3k14; input Traf3; part of negative regulation of non-canonical NF-kappaB signal transduction [direct assay, mutant phenotype: PMID 22503542]
Other statements:
- Nlrp12 (located in cytoplasm) [sequence orthology: GO_REF:0000008]
- Nlrp12 (located in not nucleus) [sequence orthology: GO_REF:0000008]